Relations of Homo sapiens NADK in PhosphoSitePlus, through Pathway Commons

NADK has its phosphorylation controlled by MAPK1 [PMID 18669648, 19690332, 20058876, 20363803, 20686112, 21712546 and 17 more]; PRKCD [PMID 18212344, 18669648, 19276368, 19690332, 20058876, 20166139 and 20 more]; PRKCG [PMID 18212344, 18669648, 19276368, 19690332, 20058876, 20166139 and 20 more].